hsa-miR-612
Homo sapiens, DIANA-TarBase

Experimentally supported targets (105):
- ABCF2 (ATP binding cassette subfamily F member 2)
- ABL2 (ABL proto-oncogene 2, non-receptor tyrosine kinase)
- ACKR3 (atypical chemokine receptor 3)
- ADAM15 (ADAM metallopeptidase domain 15)
- ADM (adrenomedullin)
- AHNAK (AHNAK nucleoprotein)
- AIP (AHR interacting HSP90 co-chaperone)
- ANKRD17 (ankyrin repeat domain 17)
- ANPEP (alanyl aminopeptidase, membrane)
- ANXA6 (annexin A6)
- ARHGEF28 (Rho guanine nucleotide exchange factor 28)
- ASPH (aspartate beta-hydroxylase)
- ATG4B (autophagy related 4B cysteine peptidase)
- BACH1 (BTB domain and CNC homolog 1)
- BHLHE40 (basic helix-loop-helix family member e40)
- BNC1 (basonuclin zinc finger protein 1)
- BRD4 (bromodomain containing 4)
- BRPF3 (bromodomain and PHD finger containing 3)
- C11orf24 (chromosome 11 open reading frame 24)
- CALCOCO2 (calcium binding and coiled-coil domain 2)
- CCT3 (chaperonin containing TCP1 subunit 3)
- CITED2 (Cbp/p300 interacting transactivator with ED-rich tail 2)
- CLDN11 (claudin 11)
- CNOT1 (CCR4-NOT transcription complex subunit 1)
- CNOT12 (CCR4-NOT transcription complex subunit 12)
- COLGALT1 (collagen beta(1-O)galactosyltransferase 1)
- CREB3L2 (cAMP responsive element binding protein 3 like 2)
- CTDSP2 (CTD small phosphatase 2)
- CTSD (cathepsin D)
- CYBRD1 (cytochrome b reductase 1)
- DCAF7 (DDB1 and CUL4 associated factor 7)
- EIF4G1 (eukaryotic translation initiation factor 4 gamma 1)
- ENTPD7 (ectonucleoside triphosphate diphosphohydrolase 7)
- EPAS1 (endothelial PAS domain protein 1)
- EPN2 (epsin 2)
- ERC1 (ELKS/RAB6-interacting/CAST family member 1)
- FBN2 (fibrillin 2)
- FIZ1 (FLT3 interacting zinc finger 1)
- FLNA (filamin A)
- FOS (Fos proto-oncogene, AP-1 transcription factor subunit)
- FRMD6 (FERM domain containing 6)
- FYN (FYN proto-oncogene, Src family tyrosine kinase)
- GANAB (glucosidase II alpha subunit)
- HDGF (heparin binding growth factor)
- HOXD8 (homeobox D8)
- HPCAL1 (hippocalcin like 1)
- IL6ST (interleukin 6 cytokine family signal transducer)
- INO80D (INO80 complex subunit D)
- KCNG1 (potassium voltage-gated channel modifier subfamily G member 1)
- LAMB2 (laminin subunit beta 2)
- LTN1 (listerin E3 ubiquitin protein ligase 1)
- LYRM2 (LYR motif containing 2)
- MAP2K3 (mitogen-activated protein kinase kinase 3)
- MCM4 (minichromosome maintenance complex component 4)
- MDH2 (malate dehydrogenase 2)
- MIDN (midnolin)
- MSN (moesin)
- MTSS2 (MTSS I-BAR domain containing 2)
- NCOR1 (nuclear receptor corepressor 1)
- NEDD8 (NEDD8 ubiquitin like modifier)
- NFE2L1 (NFE2 like bZIP transcription factor 1)
- NUP188 (nucleoporin 188)
- P4HB (prolyl 4-hydroxylase subunit beta)
- PCBP1 (poly(rC) binding protein 1)
- PHF12 (PHD finger protein 12)
- PIKFYVE (phosphoinositide kinase, FYVE-type zinc finger containing)
- POU2F2 (POU class 2 homeobox 2)
- PPARD (peroxisome proliferator activated receptor delta)
- PRC1 (protein regulator of cytokinesis 1)
- PRDX5 (peroxiredoxin 5)
- PRMT2IP (PRMT2 interacting protein)
- PRRC2C (proline rich coiled-coil 2C)
- PSMB3 (proteasome 20S subunit beta 3)
- PSME4 (proteasome activator subunit 4)
- PTPN1 (protein tyrosine phosphatase non-receptor type 1)
- PXK (PX domain containing serine/threonine kinase like)
- RBM12 (RNA binding motif protein 12)
- RHOB (ras homolog family member B)
- RNF213 (ring finger protein 213)
- SEPTIN11 (septin 11)
- SERP1 (stress associated endoplasmic reticulum protein 1)
- SERPINE1 (serpin family E member 1)
- SERPINH1 (serpin family H member 1)
- SFPQ (splicing factor proline and glutamine rich)
- SIRT1 (sirtuin 1)
- SKIC2 (SKI2 subunit of superkiller complex)
- SLC20A1 (solute carrier family 20 member 1)
- SMAD3 (SMAD family member 3)
- SRM (spermidine synthase)
- SRPRA (SRP receptor subunit alpha)
- SRRM2 (serine/arginine repetitive matrix 2)
- STC2 (stanniocalcin 2)
- TENM2 (teneurin transmembrane protein 2)
- THSD4 (thrombospondin type 1 domain containing 4)
- TLN1 (talin 1)
- TOP2B (DNA topoisomerase II beta)
- TSC22D3 (TSC22 domain family member 3)
- TVP23B (trans-golgi network vesicle protein 23 homolog B)
- UBAP2L (ubiquitin associated protein 2 like)
- UBR4 (ubiquitin protein ligase E3 component n-recognin 4)
- UQCR10 (ubiquinol-cytochrome c reductase, complex III subunit X)
- VARS1 (valyl-tRNA synthetase 1)
- VEGFA (vascular endothelial growth factor A)
- XPO6 (exportin 6)
- YAP1 (Yes1 associated transcriptional regulator)
